Compound: Silandrin
KEGG compound C08600

Properties:
Formula: C25H22O9
Exact mass: 466.1264
Mol weight: 466.44

Classification:
Lipids > PK  Polyketides > PK12 Flavonoids > PK1214 Flavanones
Phytochemical compounds > Flavonoids > Flavonoids > Flavanones

Cross-references:
CAS: 70815-32-6
PubChem: 10793
LIPIDMAPS: LMPK12140414
KNApSAcK: C00001002
NIKKAJI: J1.382.207G
